The copper ion is important for biological processes because it acts as a cofactor in many enzymes. The ycn operon encodes proteins that are utilized in copper uptake in copper-limiting conditions. The ycnK,copC, copD, and ycnI genes are polycistronic while the ycnL gene is monocistronic and read in the opposite direction. Copper efflux is encoded in the copZA operon with the csoR gene acting as the transcriptional repressor of the operon.

Copper levels must be controlled in cells because too much copper leads to toxicity, but it is still required in small amounts for many enzymes to function properly. The ycn operon acts in copper uptake while the copZA operon acts in copper efflux. These two systems work together to keep the cellular copper levels in equilibrium.

Literature:
Copper acquisition is mediated by YcnJ and regulated by YcnK and CsoR in Bacillus subtilis. Chillappagari S Journal of bacteriology 2009 Apr, PMID 19168619
Direct and indirect regulation of the ycnKJI operon involved in copper uptake through two transcriptional repressors, YcnK and CsoR, in Bacillus subtilis. Hirooka K Journal of bacteriology 2012 Oct, PMID 22904286

These are the curators' notes on the SEED subsystem Copper Transport System.